MNXR163315: Dagpf181204tg

Reaction: Diacylglycerol(plasmodium,C18:1,C20:4) (MNXM1092777) [side 1] = Diacylglycerol(plasmodium,C18:1,C20:4) (MNXM1092777) [side 2]
Mass and charge balanced. Transport between compartments.
Compounds:
- Diacylglycerol(plasmodium,C18:1,C20:4) (MNXM1092777; biggM:dag_pf_18_1_20_4)

The same reaction in each source database:
- BiGG dag_pf_18_1_20_4tg (Dagpf181204tg): Diacylglycerol(plasmodium,C18:1,C20:4) [Golgi] = Diacylglycerol(plasmodium,C18:1,C20:4) [cytosol]
